Products of ATP breakdown (cpd13053) in ModelSEED biochemistry

Synonyms: products-of-ATP-breakdown; unspecified products of ATP breakdown

KEGG C07305; MetaCyc PRODUCTS-OF-ATP-BREAKDOWN

Formed in:
- ATP + CoA + Ferulate <=> Feruloyl-CoA + Products of ATP breakdown (rxn06959, EC 6.2.1.34)
- ATP + L-Glutamate + Histamine <=> N(alpha)-gamma-L-Glutamylhistamine + Products of ATP breakdown (rxn07458, EC 6.3.2.18)
- ATP + L-Serine + 2,3-Dihydroxybenzoate <=> 2,3-Dihydroxy-N-benzoyl-L-serine + Products of ATP breakdown (rxn07459, EC 6.3.2.14)
- ATP + L-Lysine + (2R,3R)-3-methylornithine <=> Products of ATP breakdown + (2R,3R)-3-methylornithinyl-N6-lysine (rxn39966)